# Human insulin, fast-acting
KEGG drug group DG01798

Class
  Antidiabetic agent
  DG01636  Insulin and analog
  DG01802  Human insulin

Members
  D00085  Insulin (JAN/USP)
  D03230  Insulin human (USP/INN); Insulin human (genetical recombination) (JP17); Insulin human (biosynthesis) (JAN); Insulin human (synthesis) (JAN)  <JP/US>
  D04548  Insulin, neutral (USAN); Neutral insulin injection (INN)
  D04550  Insulin zinc, prompt (USP)
